D-Glucose 1-phosphate = D-Glucose 6-phosphate ( Galactose metabolism )
Source: INOH, through Pathway Commons. Organism: Homo sapiens.
The pairs below are inferred automatically from reactions and complexes. Any citations are for those, not for the pair itself. Where INOH names a whole class, such as kinases, every member is listed, tested or not.

Network:
- alpha-D-glucose 1-phosphate is consumed under control of PGM1.
- D-glucopyranose 6-phosphate is consumed under control of PGM1 [PMID 2533352].
- alpha-D-glucose 1-phosphate is used to produce D-glucopyranose 6-phosphate.
- D-glucopyranose 6-phosphate is used to produce alpha-D-glucose 1-phosphate.
- PGM1 controls production of alpha-D-glucose 1-phosphate; D-glucopyranose 6-phosphate [PMID 2533352].

Genes (1): PGM1
Small molecules (2): D-glucopyranose 6-phosphate; alpha-D-glucose 1-phosphate